Compound: 3-Ethoxyandrosta-3,5-dien-17beta-ol propanoate
KEGG compound C15057

Properties
Formula: C24H36O3
Exact mass: 372.2664
Mol weight: 372.5408

Cross-references
PubChem: 17396054
ChEBI: 79577
NIKKAJI: J2.791.789E
